methymycin, neomethymycin and novamethymycin biosynthesis

Source: MetaCyc pathway diagram

Identifier: PWY-7422

Processes:
1. 5 (S)-methylmalonyl-CoA + H+ + 5 NADPH + malonyl-CoA => 6 CO2 + 6 coenzyme A + 2 H2O + 10-deoxymethynolide + 5 NADP+
   catalysed by: narbonolide/10-deoxymethynolide polyketide synthase complex (narbonolide/10-deoxymethynolide synthase PikAIII, narbonolide/10-deoxymethynolide synthase PikAII, narbonolide/10-deoxymethynolide synthase PikAIV, narbonolide/10-deoxymethynolide synthase PikAI); editing thioesterase
2. 10-deoxymethynolide + dTDP-D-desosamine => 10-deoxymethymycin + dTDP + H+
   catalysed by: narbonolide/10-deoxymethynolide desosaminyltransferase complex (10-deoxymethynolide desosaminyltransferase, DesVIII auxiliary protein)
3. NADPH + H+ + O2 + 10-deoxymethymycin => NADP+ + H2O + methymycin
   catalysed by: PicK
4. methymycin + NADPH + H+ + O2 => H2O + NADP+ + novamethymycin
   catalysed by: PicK
5. NADPH + O2 + H+ + 10-deoxymethymycin => NADP+ + neomethymycin + H2O
   catalysed by: PicK
6. NADPH + O2 + H+ + neomethymycin => H2O + NADP+ + novamethymycin
   catalysed by: PicK
